Pathway: UDP-N-acetyl-alpha-D-glucosamine biosynthesis
Organism: Listeria monocytogenes serotype 4b (strain CLIP80459)

Class: Nucleotide-sugar biosynthesis

Sub-pathway: N-acetyl-alpha-D-glucosamine 1-phosphate from alpha-D-glucosamine 6-phosphate (route II)
Step 2 of 2: Bifunctional protein GlmU, gene glmU (Lm4b_00195), UniProt C1KYD1, EC 2.7.7.23, 2.3.1.157
  alpha-D-glucosamine 1-phosphate + acetyl-CoA = N-acetyl-alpha-D-glucosamine 1-phosphate + CoA + H(+) [RHEA:13725]
  N-acetyl-alpha-D-glucosamine 1-phosphate + UTP + H(+) = UDP-N-acetyl-alpha-D-glucosamine + diphosphate [RHEA:13509]
  Cofactors: Mg(2+)
  Location: Cytoplasm
  Evidence for the pathway: by sequence model

Sub-pathway: UDP-N-acetyl-alpha-D-glucosamine from N-acetyl-alpha-D-glucosamine 1-phosphate
Step 1 of 1: Bifunctional protein GlmU, gene glmU (Lm4b_00195), UniProt C1KYD1, EC 2.7.7.23, 2.3.1.157
  alpha-D-glucosamine 1-phosphate + acetyl-CoA = N-acetyl-alpha-D-glucosamine 1-phosphate + CoA + H(+) [RHEA:13725]
  N-acetyl-alpha-D-glucosamine 1-phosphate + UTP + H(+) = UDP-N-acetyl-alpha-D-glucosamine + diphosphate [RHEA:13509]
  Cofactors: Mg(2+)
  Location: Cytoplasm
  Function: Catalyzes the last two sequential reactions in the de novo biosynthetic pathway for UDP-N-acetylglucosamine (UDP-GlcNAc). The C-terminal domain catalyzes the transfer of acetyl group from acetyl coenzyme A to glucosamine-1-phosphate (GlcN-1-P) to produce N-acetylglucosamine-1-phosphate (GlcNAc-1-P), which is converted into UDP-GlcNAc by the transfer of uridine 5-monophosphate (from uridine 5-triphosphate), a reaction catalyzed by the N-terminal domain.
  Evidence for the pathway: by sequence model
